PPAP2B, phosphatidic acid phosphatase type 2B (Homo sapiens)

Lipid-related gene in the LIPID MAPS Proteome Database (LMP000540). Gene ID 8613. UniProt O14495.

Synonyms: Dri42; LPP3; PAP2B; VCIP
Alternate names: lipid phosphate phosphohydrolase 3; PAP2 beta; phosphatidate phosphohydrolase type 2b; type-2 phosphatidic acid phosphatase-beta; vascular endothelial growth factor and type I collagen inducible
Map Location: 1p32.2
EC Number: 3.1.3.4
Summary: The protein encoded by this gene is a member of the phosphatidic acid phosphatase (PAP) family. PAPs convert phosphatidic acid to diacylglycerol, and function in de novo synthesis of glycerolipids as well as in receptor-activated signal transduction mediated by phospholipase D. This protein is a membrane glycoprotein localized at the cell plasma membrane. It has been shown to actively hydrolyze extracellular lysophosphatidic acid and short-chain phosphatidic acid. The expression of this gene is found to be enhanced by epidermal growth factor in Hela cells. [provided by RefSeq, Mar 2010]
Catalytic Activity: A 1,2-diacylglycerol 3-phosphate + H(2)O = a 1,2-diacyl-sn-glycerol + phosphate.
Enzyme Regulation: Inhibited by sphingosine, zinc ions and propanolol. Not inhibited by N-ethylmaleimide treatment.
Function: Catalyzes the conversion of phosphatidic acid (PA) to diacylglycerol (DG). In addition it hydrolyzes lysophosphatidic acid (LPA), ceramide-1-phosphate (C-1-P) and sphingosine-1- phosphate (S-1-P). The relative catalytic efficiency is LPA = PA > C-1-P > S-1-P. May be involved in cell adhesion and in cell-cell interactions.
Induction: By EGF, VEGF, FGF2 and phorbol myristate acetate (PMA).
Ptm: N-glycosylated. Contains high-mannose oligosaccharides.
Similarity: Belongs to the PA-phosphatase related phosphoesterase family.
Subcellular Location: Golgi apparatus, trans-Golgi network membrane; Multi-pass membrane protein. Cell membrane; Multi-pass membrane protein.
Subunit: Homodimer. This complex seems not to be involved in substrate recognition, it may confer only structural or functional stability.
Tissue Specificity: Ubiquitously expressed. Highly expressed in heart and placenta.
KEGG pathways: Fat digestion and absorption; Fc gamma R-mediated phagocytosis
Reactome pathways: Sphingolipid de novo biosynthesis
GO function: lipid phosphatase activity (IEA); phosphatidate phosphatase activity (IEA); phosphoprotein phosphatase activity (TAS); sphingosine-1-phosphate phosphatase activity (IEA)
GO process: Bergmann glial cell differentiation (IEA); blood vessel development (IEA); canonical Wnt signaling pathway involved in positive regulation of cell-cell adhesion (IMP); canonical Wnt signaling pathway involved in positive regulation of endothelial cell migration (IMP); canonical Wnt signaling pathway involved in positive regulation of wound healing (IMP); dephosphorylation (TAS); gastrulation with mouth forming second (IEA); germ cell migration (TAS); homotypic cell-cell adhesion (IDA); lipid metabolic process (NAS); negative regulation of protein phosphorylation (IDA); phospholipid metabolic process (IEA); positive regulation of peptidyl-tyrosine phosphorylation (IEA); positive regulation of sequence-specific DNA binding transcription factor activity (IDA); protein stabilization (IDA); regulation of sphingolipid mediated signaling pathway (IEA); regulation of Wnt signaling pathway (IEA); small molecule metabolic process (TAS); sphingolipid biosynthetic process (TAS); sphingolipid metabolic process (TAS)
GO component: adherens junction (TAS); extracellular vesicular exosome (IDA); Golgi apparatus (IEA); integral component of membrane (IEA); membrane (TAS); plasma membrane (TAS)
Domains: Lipid phosphate phosphohydrolase 3; Phosphatidic acid phosphatase type 2/haloperoxidase